Pcsk2 (MGI:MGI:97512)
Organism: Mus musculus
Type: Gene Ontology causal activity model

Annotated activities:
- Pcsk2 acts causally upstream of or within peptide hormone processing [PMID 12859669]
- Pcsk2 acts causally upstream of or within proteolysis [PMID 12859669]